MCM8: pathway-derived functional interactions
Reactome functional interaction network. Organism: Homo sapiens.

MCM8 acts on [activation, same complex] ORC1, ORC2, ORC3, ORC4, ORC5, ORC6.
MCM8 acts on [activation] POLA1, POLA2, POLE, POLE2, POLE3, POLE4, PRIM1, PRIM2.
MCM8 is acted on by [catalysis, same complex, shared input] CDK2.
MCM8 is acted on by [catalysis] ATR, ATRIP.
MCM8 is acted on by [expression control] SIN3A.
MCM8 is functionally linked, without direction, to [same complex, same reaction, shared input] CDC6.
MCM8 is functionally linked, without direction, to [same complex, shared input] CCNB1, CDC45, CDC7, CDK1, CLSPN, DBF4, MCM10, RPA1, RPA2, RPA3, RPA4.
MCM8 is functionally linked, without direction, to [same complex] CDT1, MCM2, MCM3, MCM4, MCM5, MCM6, MCM7.